Acetyl-CoA biosynthesis in Shewanella baltica (strain OS185)

Class: Metabolic intermediate biosynthesis

Sub-pathway: acetyl-CoA from acetate
Step 1 of 2: Acetate kinase, gene ackA (Shew185_2693), UniProt A6WPT9, EC 2.7.2.1
  acetate + ATP = acetyl phosphate + ADP [RHEA:11352]
  Cofactors: Mg(2+), Mn(2+)
  Location: Cytoplasm
  Evidence for the pathway: by sequence model
